Organism: Escherichia coli K-12 MG1655
EC: 3.5.1.42
General function: pyridine nucleotide biosynthetic process
Specific function: Has nicotinamidemononucleotide (NMN) aminohydrolase activity, not active on other substrates.

## Reactions
beta-nicotinamide D-ribonucleotide + Water + NMN => Ammonium + nicotinate beta-D-ribonucleotide + Nicotinamide ribotide

## Pathways
Nicotinate and nicotinamide metabolism (ec00760)

## Metabolites
Ammonia; Ammonium; Nicotinamide ribotide; NMN; Water

## Gene Ontology
Function: nicotinamide-nucleotide amidase activity; pyridine nucleotide biosynthetic process

Protein: Nicotinamide-nucleotide amidohydrolase PncC (pncC, b2700, UniProt P0A6G3)